MNXR200778: glyine--[glycyl-carrier protein] ligase

Reaction: holo-[peptidyl-carrier protein] + glycine + ATP = diphosphate + glycyl-[peptidyl-carrier protein] + AMP
Not balanced or not checked.
Compounds:
- holo-[peptidyl-carrier protein] (MNXM1090317; rheaG:11480)
- glycine (MNXM29; chebi:57305), C2H5NO2, charge 0, SMILES [NH3+]CC(=O)[O-]
- ATP (MNXM3; chebi:30616), C10H12N5O13P3, charge -4, SMILES NC1=NC=NC2=C1N=CN2[C@@H]1O[C@H](COP(=O)([O-])OP(=O)([O-])OP(=O)([O-])[O-])[C@@H](O)[C@H]1O
- diphosphate (MNXM11; chebi:33019), HO7P2, charge -3, SMILES [H]OP(=O)([O-])OP(=O)([O-])[O-]
- glycyl-[peptidyl-carrier protein] (MNXM1563206; rheaG:15909)
- AMP (MNXM728294; chebi:456215), C10H12N5O7P, charge -2, SMILES NC1=NC=NC2=C1N=CN2[C@@H]1O[C@H](COP(=O)([O-])[O-])[C@@H](O)[C@H]1O
EC numbers: 6.2.1.66 (glyine--[glycyl-carrier protein] ligase)

The same reaction in each source database:
- Rhea 61696: holo-[peptidyl-carrier protein] + glycine + ATP = glycyl-[peptidyl-carrier protein] + AMP + diphosphate
